L-methionine biosynthesis via de novo pathway in Pseudomonas putida (strain ATCC 47054 / DSM 6125 / CFBP 8728 / NCIMB 11950 / KT2440)

Class: Amino-acid biosynthesis

Sub-pathway: L-homoserine from L-aspartate
Step 1 of 3: Aspartate kinase, gene PP_4473, UniProt Q88EI9, EC 2.7.2.4
  L-aspartate + ATP = 4-phospho-L-aspartate + ADP [RHEA:23776] PMID:5441401
  Regulation: Allosterically feedback inhibited by L-lysine and L-threonine individually and also subject to a concerted feedback inhibition by these amino acids.
  Location: Cytoplasm
  Function: Involved in the biosynthesis of L-aspartate-beta-semialdehyde which is a central intermediate in the biosynthesis of different amino acids (L-lysine, L-methionine, L-threonine). Catalyzes the phosphorylation of the beta-carboxyl group of L-aspartate to yield 4-phospho-L-aspartate.

Sub-pathway: O-succinyl-L-homoserine from L-homoserine
Step 1 of 1: Homoserine O-succinyltransferase, gene metXS (PP_5097), UniProt Q88CT3, EC 2.3.1.46
  L-homoserine + succinyl-CoA = O-succinyl-L-homoserine + CoA [RHEA:22008] PMID:28581482
  Regulation: Requires MetW for activity.
  Location: Cytoplasm
  Function: Transfers a succinyl group from succinyl-CoA to L-homoserine, forming succinyl-L-homoserine.
  Evidence for the pathway: by sequence model
